A KEGG ortholog group

Functional classification:
* KEGG Orthology (KO) > Brite Hierarchies > Protein families: genetic information processing > Transfer RNA biogenesis
* Transfer RNA biogenesis > Eukaryotic type > tRNA modification factors > Methyltransferases

Name of this ortholog: RNA 5'-monophosphate methyltransferase
KEGG ortholog K25191
Symbol: BCDIN3D
EC: 2.1.1.-

Genes in model organisms:
* Homo sapiens (human): BCDIN3D
* Mus musculus (house mouse): Bcdin3d
* Drosophila melanogaster (fruit fly): CG11342
* Rattus norvegicus (rat): Bcdin3d
* Danio rerio (zebrafish): bcdin3d

References:
* Martinez A et al. Human BCDIN3D monomethylates cytoplasmic histidine transfer RNA. Nucleic Acids Res 45:5423-5436 (2017) PMID:28119416
